iCHOv1_DG44: Dietary fiber binding
Organism: Cricetulus griseus
12 reactions.
The model file names no subsystems; reactions are grouped by the subsystem or pathway that their identifiers have in BiGG, VMH, KEGG or MetaCyc, so a group may be only a fragment of its pathway.

1. Binding of betaglucans with glycocholate in the intestinal lumen, reducing serum cholsterol levels. (BGLUGCHe)
   Beta-glucans + Glycocholate => Beta glucan-glycocholate complex  (extracellular space)

2. Binding of betaglucans with taurocholate in the intestinal lumen, reducing serum cholsterol levels. (BGLUTCHLe)
   Beta-glucans + Taurocholic acid => Beta glucan-taurocholic acid complex  (extracellular space)

3. Binding of betaglucans with taurodeoxycholate in the intestinal lumen, reducing serum cholsterol levels. (BGLUTDECHOe)
   Beta-glucans + Taurodeoxycholate => Beta glucan-taurodeoxycholic acid complex  (extracellular space)

4. Binding of guar gums with deoxyxholic acid in the intestinal lumen, reducing serum cholsterol levels. (GUMDCHAe)
   Deoxycholate + Gums => Guar gum-deoxyxholic acid complex  (extracellular space)

5. Binding of guar gums with glycocholate in the intestinal lumen, reducing serum cholsterol levels. (GUMGCHLe)
   Glycocholate + Gums => Guar gum-glycocholate complex  (extracellular space)

6. Binding of guar gums with taurocholate in the intestinal lumen, reducing serum cholsterol levels. (GUMTCHOLe)
   Gums + Taurocholic acid => Guar gum-taurocholic acid complex  (extracellular space)

7. Binding of psyllium with glycocholate in the intestinal lumen, reducing serum cholsterol levels. (PSYGCHe)
   Glycocholate + Psyllium => Psillium-glycocholic acid complex  (extracellular space)

8. Binding of psyllium with taurocholate in the intestinal lumen, reducing serum cholsterol levels. (PSYTCHe)
   Psyllium + Taurocholic acid => Psyllium-taurocholic acid complex  (extracellular space)

9. Binding of psyllium with taurodeoxycholate in the intestinal lumen, reducing serum cholsterol levels. (PSYTDECHe)
   Psyllium + Taurodeoxycholate => Psyllium-taurodeoxycholic acid complex  (extracellular space)

10. Binding of pectins with deoxycholic acid in the intestinal lumen, reducing serum cholsterol levels. (PECDCHe)
   Deoxycholate + H+ + Pectins => Pectin-deoxycholic acid complex  (extracellular space)

11. Binding of pectins with glycocholate in the intestinal lumen, reducing serum cholsterol levels. (PECGCHLe)
   Glycocholate + H+ + Pectins => Pectin-glycocholate complex  (extracellular space)

12. Binding of pectins with taurocholate in the intestinal lumen, reducing serum cholsterol levels. (PECTCHLe)
   H+ + Pectins + Taurocholic acid => Pectin-taurocholic acid complex  (extracellular space)